monocarboxylic acid anion (Saccharomyces cerevisiae): relations recorded in KEGG
The pairs below are inferred automatically from reactions and complexes. Any citations are for those, not for the pair itself.

monocarboxylic acid anion is produced from monocarboxylic acid amide.